# Altanserin
KEGG compound C11734

## Properties
  Formula: C22H22FN3O2S
  Exact mass: 411.1417
  Mol weight: 411.4924

## Cross-references
  CAS: 76330-71-7
  PubChem: 13899
  ChEBI: 2613
  NIKKAJI: J32.855C
